# TNF-alpha Signaling
Organism: Homo sapiens
SIGNOR pathway: SIGNOR-TAView

Causal relations, from stimulus to outcome:
BAG4 (BAG family molecular chaperone regulator 4) down-regulates the activity of TNFRSF1A by binding.
  Evidence (PMID 12748303; Mus musculus, macrophage): It was suggested that the silencer of death domains (SODD) protein constitutively associates intracellularly with TNFR1 and inhibits the recruitment of cytoplasmic signaling proteins to TNFR1 to prevent spontaneous aggregation of the cytoplasmic death domains of TNFR1 molecules that are juxtaposed in the absence of ligand stimulation

TNFRSF1A (Tumor necrosis factor receptor superfamily member 1A) up-regulates the activity of TRADD by binding.
  Evidence (PMID 11502070; Homo sapiens): The death domain of tnfrsf1a provides a novel molecular interface that interacts specifically with the death domain of tradd.
  Evidence (PMID 7758105; Homo sapiens, HEK-293 cell): We have identified a novel 34 kda protein, designated tradd, that specifically interacts with an intracellular domain of tnfr1 tradd interacts with the death domain of tnfrsf1a to initiate distinct signaling cascades for two of the most important biological activities of tnf, nf-kb activation and programmed cell death tradd, a novel protein that specifically interacts with the death domain of tnfr1 and activates signaling pathways for both of these activities when overexpressed.
  Evidence (PMID 21232017; Mus musculus, MEF cell, macrophage): TRADD and RIP1 contain a C‐terminal death domain which mediates binding to the death domain of TNFR1. Upon association with ligated TNFR1, TRADD further recruits the adapter protein TRAF2 via its N‐terminal TRAF‐binding domain

TNFRSF1A up-regulates MAPK14 (indirect).
  Evidence (PMID 17151142; Mus musculus, C2C12 cell): These results indicate that TNF-alpha regulates myogenesis and muscle regeneration as a key activator of p38.
  Evidence (PMID 11672426; Homo sapiens, HeLa cell): Conversely, only activation of the TNFR1 could stimulate mitogen-activated protein kinase (MAPK) or p38 MAPK activities in a time-dependent manner.

TNFRSF1A up-regulates the activity of MAPK14 (indirect).
  Evidence (PMID 20887952): These results indicate that TNF-a-activated p38 pathway negatively controls the expansion of PAX7-positive SCs
  Evidence (PMID 17151142): [...] TNF-alpha is critical for p38 activation during the early stages of myoblast differentiation

TNFRSF1A up-regulates TRAF2.
  Evidence (PMID 10795740; Homo sapiens): We found that TNF-R1-mediated IKK activation requires both RIP and TRAF2 proteins. Although TRAF2 or RIP can be independently recruited to the TNF-R1 complex, neither one of them alone is capable of transducing the TNF signal that leads to IKK activation

TNFRSF1A destabilizes NFKBIA (indirect).
  Evidence (PMID 21232017; Mus musculus, MEF cell, macrophage): Tnfr1-induced phosforylation and degradarionn of ikb are almost completely abolished in tradd-deficient mefs,these hallmarks of classical nf-kn signaling are only attenuated in tradd-deficient macrophage.

NFKBIA (NF-kappa-B inhibitor alpha) down-regulates the activity of NfKb-p65/p50 (complex) by binding.
  Evidence (PMID 9914500; Homo sapiens): In nonstimulated cells, nf-kappab is present in the cytosol where it is complexed to its inhibitor ikappab however, we found that only one of the activities, namely the ikk1/2 complex, exists as a pre-assembled kinase-substrate complex in which the ikks are directly or indirectly associated with several nf-kappab-related and ikappab-related proteins: rela, relb, crel, p100, p105, ikappa balpha, ikappa bbeta and ikappa bepsilon.
  Evidence (PMID 1340770; Homo sapiens): Nf-kappa b is an inducible transcription factor comprised of a 50-kd (p50) and a 65-kd (p65) subunit. Induction of nf-kappa b activity, which is a critical event in many signal transduction pathways, involves release from a cytoplasmic inhibitory protein, i kappa b, followed by translocation of the active transcription factor complex into the nucleus. we demonstrate by in vitro and in vivo methods that the recently cloned i kappa b/mad-3 interacts with both the p50 and p65 subunits of nf-kappa b

TRAF2 (TNF receptor-associated factor 2) up-regulates the activity of RIPK1 by binding.
  Evidence (PMID 21232017; Mus musculus, MEF cell, macrophage): Rip1 is known to directly interact with traf2

TRAF2 up-regulates the activity of RIPK1 by ubiquitination at Lys377 (NEPSLQSkLQDEANY).
  Evidence (PMID 15175328; Mus musculus, MEF cell): Taken together, these data suggest that Traf2 may be the E3 ubiquitin ligase that initiates TNF-α signaling, potentially by ubiquitinating Rip1. In the absence of Traf2, TNF-alpha-induced ubiquitination of Rip1 is impaired, suggesting that Traf2 may be the E3 ubiquitin ligase responsible for the TNF-alpha-dependent, ubiquitination of Rip1. Finally, recruitment of the ubiquitinated Tak1 complex is dependent on the presence of Rip1, suggesting that Rip1 ubiquitination rather than its phosphorylation is critical in signaling.
  Evidence (PMID 18621737; Homo sapiens): Following binding to tradd, traf2 was thought to mediate non-degradative lys-63-linked polyubiquitination of rip1 via its ring e3 ligase domain. Rip1 is known to directly interact with traf2.
  Evidence (PMID 21232017; Mus musculus, MEF cell, macrophage): Following binding to tradd, traf2 was thought to mediate non-degradative lys-63-linked polyubiquitination of rip1 via its ring e3 ligase domain. Rip1 is known to directly interact with traf2.
  Evidence (PMID 9712898; Homo sapiens): Following binding to tradd, traf2 was thought to mediate non-degradative lys-63-linked polyubiquitination of rip1 via its ring e3 ligase domain. Rip1 is known to directly interact with traf2.
  Evidence (PMID 8702708; Homo sapiens, HEK-293 cell): Following binding to tradd, traf2 was thought to mediate non-degradative lys-63-linked polyubiquitination of rip1 via its ring e3 ligase domain. Rip1 is known to directly interact with traf2.

TRAF2 up-regulates MAP3K1 by binding.
  Evidence (PMID 18635759; Homo sapiens): Traf2, ubc13, and ikkgamma were required for complex assembly and activation of mekk1 and mapk cascades.
  Evidence (PMID 10346818; Homo sapiens): Oligomerization of the traf2 effector domain results in specific binding to mekk1, a protein kinase capable of jnk, p38, and ikk activation

TRAF2 up-regulates the activity of MAP3K5 by binding.
  Evidence (PMID 10688666; Homo sapiens): Tnf receptor (tnfr) associated factor 2 (traf2), an adapter protein that couples tnfrs to the sapks and p38s, can activate ask1 in vivo and can interact in vivo with the amino- and carboxyl-terminal noncatalytic domains of the ask1 polypeptide
  Evidence (PMID 9774977; Homo sapiens): Traf2 is a strong activator of ask1

TRAF2 up-regulates RIPK1.
  Evidence (PMID 10795740; Homo sapiens): We found that TNF-R1-mediated IKK activation requires both RIP and TRAF2 proteins. Although TRAF2 or RIP can be independently recruited to the TNF-R1 complex, neither one of them alone is capable of transducing the TNF signal that leads to IKK activation

TRADD (Tumor necrosis factor receptor type 1-associated DEATH domain protein) up-regulates the activity of TRAF2 by binding.
  Evidence (PMID 27383048; Homo sapiens, HEK-293 cell): Upon stimulation with TNFα, TNFR1 recruits TRADD, which provides a scaffold for the assembly of complex I at the plasma membrane by binding with RIP1, TRAF2 and cIAP.
  Evidence (PMID 14585074; Mus musculus): Tradd mediates recruitment of the traf2 adaptor protein
  Evidence (PMID 18621737; Mus musculus, fibrosarcoma cell): The high affinity of the tradd-traf2 interaction is required for efficient suppression of apoptosis upon stimulation of the tumor necrosis factor receptor1 (tnfr1), tnf-receptor-associated death domain (tradd) provides a scaffold for the assembly of complex i at the plasma membrane by binding receptor interacting protein 1 (rip1), tnfreceptor- associated factor 2 ,traf2 these results provide evidence that tradd can serve as an adaptor protein and recruit traf1, traf2, or both to tnfrsf1a. The demonstration that tradd interacts with traf2 and fadd, and can recruit both to tnfrsf1a, suggested that traf2 and fadd may be involved in tnfrsf1a tradd-mediated signaling. That these interactions define two distinct signaling pathways emanating from tradd (figure 9) is supported by the ability of traf2 and fadd to activate nf-kb and induce apoptosis, respectively.

TRADD up-regulates the activity of FADD by binding.
  Evidence (PMID 8565075; Homo sapiens, HEK-293 cell): The strong interaction between tradd and fadd occurs via their death domains.
  Evidence (PMID 18545270; Homo sapiens): Tradd recruits fadd

TRADD up-regulates the activity of RIPK1 by binding.
  Evidence (PMID 8612133; Homo sapiens): We show that tradd interacts strongly with rip;rip is a serinethreonine kinase that is recruited by tradd to tnfr1 in a tnf-dependent process.

TRADD up-regulates the activity of CASP8 by binding.
  Evidence (PMID 14585074; Homo sapiens): Tradd recruits caspase-8

MAPK14 (Mitogen-activated protein kinase 14) down-regulates CASP3 by phosphorylation at Ser150 (FRGDRCRsLTGKPKL).
  Evidence (PMID 14970175; Homo sapiens, neutrophil): Consequently, p38-mapk can directly phosphorylate and inhibit the activities of caspase-8 and caspase-3 and thereby hinder neutrophil apoptosis, and, in so doing, regulate the inflammatory response.

MAPK14 down-regulates CASP8 by phosphorylation at Ser347 (FTGLKCPsLAGKPKV).
  Evidence (PMID 14970175; Homo sapiens, neutrophil): P38-mapk can directly phosphorylate and inhibit the activities of caspase-8

MAPK14 up-regulates Proliferation (phenotype) (indirect).
  Evidence (PMID 15824134; Homo sapiens, skeletal muscle): Inhibition of p38 / MAPKs (a) promotes exit from the cell cycle, (b) prevents differentiation, and (c) insulates the cell from most external stimuli allowing the satellite cell to maintain a quiescent state. Activation of satellite cells and p38 / MAPKs occurs concomitantly, providing further support that these MAPKs function as a molecular switch for satellite cell activation

CASP3 (Caspase-3) stabilizes NFKBIA by cleavage.
  Evidence (PMID 9367996; in vitro): The cell-death protease cpp32 (caspase-3) in vitro specifically cleaved chicken and human ikappab-alpha at a conserved asp-ser sequence.Therefore, cleavage of I_B-_ by a CPP32-like protease could create what is sometimes called a super-repressor form of I_B-_ (20). That is, cleavage by CPP32 would block the ability of I_B-_ to undergo signal-induced degradation by removing the sites of signal-induced ubiquitination and by likely disrupting the ability of I_B-_ to become phosphorylated at critical Ser residues.

CASP3 up-regulates Apoptosis (phenotype) (indirect).
  Evidence (PMID 14585074; Homo sapiens): Caspase-3 is responsible for apoptosis execution

CASP3 down-regulates the activity of PARP1 by cleavage.
  Evidence (PMID 11907276; Mus musculus, L-929 cell): Caspase-3 cleaves parp-1. During cd95-mediated apoptosis proteolytic inactivation of parp-1 by caspases prevents atp depletion and thereby ensures the execution of the apoptotic process

FADD (FAS-associated death domain protein) up-regulates the activity of RIPK1 by binding.
  Evidence (PMID 21525013; Homo sapiens): Rip1 is required for the formation of a rip1/fadd/caspase-8 complex that drives caspase-8 activation, cleavage of bid into tbid, mitochondrial outer membrane permeabilization, full activation of caspase-3 and caspase-dependent apoptosis. Tweak induces assembly of a death-signaling complex containing rip1, fadd, and caspase-8
  Evidence (PMID 22890322; Homo sapiens): Rip1 is required for the formation of a rip1/fadd/caspase-8 complex that drives caspase-8 activation, cleavage of bid into tbid, mitochondrial outer membrane permeabilization, full activation of caspase-3 and caspase-dependent apoptosis. Tweak induces assembly of a death-signaling complex containing rip1, fadd, and caspase-8

FADD up-regulates the activity of CASP8 by binding.
  Evidence (PMID 11717445; Homo sapiens): Fadd recruits caspase-8 through homotypic interactions of death-effector domains (deds), leading to caspase-8 activation and apoptosis. In turn, fadd recruits the zymogen form of the apoptosis-initiating protease caspase-8, through homophilic interaction of death effector domains.

MAP3K1 (Mitogen-activated protein kinase kinase kinase 1) down-regulates the activity of FADD by phosphorylation at Ser194 (QNRSGAMsPMSWNSD).
  Evidence (PMID 15001534; Homo sapiens): The results clearly show that fadd phosphorylation at ser194 affects functions both upstream and downstream of the mekk1/mkk7/jnk1 pathway and is closely associated with chemosensitivity in prostate cancer cells

MAP3K1 up-regulates the activity of MAP2K7 by phosphorylation.
  Evidence (PMID 17110930; Homo sapiens, HEK-293 cell): Upon TNFα stimulation, MEKK1, ASK1, and TAK1 phosphorylate and activate MKK7, which in turn activates JNK

MAP3K1 up-regulates MAP2K7 by phosphorylation at Ser271 (ISGRLVDsKAKTRSA), Thr275 (LVDSKAKtRSAGCAA).
  Evidence (PMID 9312068; Homo sapiens): Here we show that jnkk2, a novel member of the map kinase kinase family, was phosphorylated and activated by mekk1

MAP3K1 up-regulates the activity of MAP2K4 by phosphorylation at Thr261 (LVDSIAKtRDAGCRP).
  Evidence (PMID 9712898; Homo sapiens): The gck-ctd-mekk1 interaction is sufficiently stable to support mekk1 s phosphorylation of its substrate, sek1
  Evidence (PMID 9712898; Homo sapiens): The gck-ctd-mekk1 interaction is sufficiently stable to support mekk1 s phosphorylation of its substrate, SEK1

RIPK1 (Receptor-interacting serine/threonine-protein kinase 1) up-regulates the activity of RIPK1 by phosphorylation at Ser161 (IADLGLAsFKMWSKL), Ser20 (KSSDFLEsAELDSGG), Ser14 (LNVIKMKsSDFLESA), Ser15 (NVIKMKSsDFLESAE), Ser166 (LASFKMWsKLNNEEH).
  Evidence (PMID 18408713; in vitro): These data suggest that Ser14/15, Ser20, Ser161 and Ser166 represent autophosphorylation sites in vitro, detected in the RIP1 kinase assay (Fig. 1)

RIPK1 up-regulates the activity of MAP3K1 by phosphorylation at Ser970 (HSQCLNSsPLSHHSQ).
  Evidence (PMID 11369754; Homo sapiens): These findings strongly suggest that rip phosphorylates mekk1 at ser-957 and ser-994.

RIPK1 up-regulates the activity of CASP8 by binding.
  Evidence (PMID 12887920; Homo sapiens): Tradd and rip1 associate with fadd and caspase-8, forming a cytoplasmic complex
  Evidence (PMID 21525013; Homo sapiens): Degradation of ciaps triggers the release of receptor interacting protein kinase (ripk1) from tnf receptor i (tnfr1) to form a caspase-8 activating complex

RIPK1 up-regulates MAP3K1 by phosphorylation.
  Evidence (PMID 11369754; Homo sapiens): These findings strongly suggest that rip phosphorylates mekk1 at ser-957 and ser-994.

RIPK1 up-regulates the activity of IKK-complex (complex) by binding.
  Evidence (PMID 10795740; Mus musculus, fibroblast): We found that TNF-R1-mediated IKK activation requires both RIP and TRAF2 proteins. Although TRAF2 or RIP can be independently recruited to the TNF-R1 complex, neither one of them alone is capable of transducing the TNF signal that leads to IKK activation

CASP8 (Caspase-8) up-regulates the activity of CASP3 by cleavage.
  Evidence (PMID 21295084; Homo sapiens): Triggering of the DISC leads to caspase-8 activation. Active caspase-8 cleaves caspase-3 which, in type I cells, leads to cell death induction.
  Evidence (PMID 16964285; Homo sapiens, HEK-293 cell): Casp8 induces apoptosis by directly activating casp3.
  Evidence (PMID 10988287; Mus musculus, MEF cell): The temporal pattern of caspase-8 cleavage is consistent with the possibility that it may function upstream of caspase-3 during p53-dependent apoptosis.

CASP8 down-regulates the activity of RIPK1 by cleavage at Asp324 (RMQSLQLdCVAVPSS).
  Evidence (PMID 10521396; Homo sapiens, HEK-293 cell, MCF-7 cell, HeLa cell): These results suggested that the aspartic acid at position 324 is the cleavage site of ripk1. In this study we found that receptor-interacting protein (ripk1) is cleaved by casp8 when cells undergo tnf-induced apoptosis. The cleavage of ripk1 abolished its nf-kb inducing ability.

CASP8 up-regulates the activity of BID by cleavage at Asp60 (GYDELQTdGNRSSHS).
  Evidence (PMID 9727492; Homo sapiens, MCF-7 cell): Caspase-8 cleaves bid at aspartic acid residue 60 (asp60) cleavage of bid by casp8 releases its potent proapoptotic activity

CASP8 up-regulates Apoptosis (phenotype) (indirect).
  Evidence (PMID 14585074; Homo sapiens): Downstream of caspase-8 activation, apoptosis induction takes place

MAP3K5 (Mitogen-activated protein kinase kinase kinase 5) up-regulates the activity of MAP3K5 by phosphorylation at Thr813 (GDNVLINtYSGVLKI), Thr842 (CTETFTGtLQYMAPE), Thr838 (GINPCTEtFTGTLQY).
  Evidence (PMID 17937911; Homo sapiens): Reporter gene assays showed that all three identified in vitro autophosphorylation sites (thr813, thr838, thr842) regulate ask1 signalingmutation of thr838 drastically reduced reporter gene activity when compared to unstimulated control levels. Interestingly, mutation of the other two sites also provided a significant reduction in ask1 function (figure 6a), suggesting that autophosphorylation at the residues thr842 and thr813 regulates ask1 signaling.

MAP3K5 up-regulates the activity of MAP2K3 by phosphorylation at Ser218 (ISGYLVDsVAKTMDA).
  Evidence (PMID 19920149; Homo sapiens): Ask1 is a member of a mapkkk family and functions as an upstream kinase engaged in c-jun nh2-terminal kinase (jnk)/p38 signaling via the phosphorylation and activation of mapkks, such as mkk3, -4, -6, and -7
  Evidence (PMID 8974401; Chlorocebus aethiops, COS cell): ASK1 activated SEK1 and MKK3 up to 7.0- and 11.8-fold, respectively

MAP3K5 up-regulates the activity of MAP2K4 by phosphorylation at Thr261 (LVDSIAKtRDAGCRP).
  Evidence (PMID 8974401; Homo sapiens): A map kinase kinase kinase (mapkkk), termed ask1, was identified that activated two different subs of map kinase kinases (mapkk), sek1 (or mkk4) and mkk3/mapkk6 (or mkk6), which in turn activated stress-activated protein kinase (sapk, also known as jnk;c-jun amino-terminal kinase)
  Evidence (PMID 8974401; Homo sapiens, COS-7 cell): A MAP kinase kinase kinase (MAPKKK), termed ASK1, was identified that activated two different subgroups of MAP kinase kinases (MAPKK), SEK1 (or MKK4) and MKK3/MAPKK6 (or MKK6), which in turn activated stress-activated protein kinase (SAPK, also known as JNK; c-Jun amino-terminal kinase) and p38 subgroups of MAP kinases, respectively.

MAP3K5 up-regulates MAP2K7 by phosphorylation.
  Evidence (PMID 11959862; Homo sapiens): Activation of mkk7 by ask1
  Evidence (PMID 19920149; Homo sapiens): Ask1 is a member of a mapkkk family and functions as an upstream kinase engaged in c-jun nh2-terminal kinase (jnk)/p38 signaling via the phosphorylation and activation of mapkks, such as mkk3, -4, -6, and -7

MAP3K5 up-regulates the activity of MAP2K7 by phosphorylation.
  Evidence (PMID 17110930; Homo sapiens, HEK-293 cell): Upon TNFα stimulation, MEKK1, ASK1, and TAK1 phosphorylate and activate MKK7, which in turn activates JNK

NfKb-p65/p50 (complex: NFKB1, RELA) up-regulates Proliferation (phenotype) (indirect).
  Evidence (PMID 22021368; Homo sapiens): In normal hematopoiesis, AML1 suppresses NF-κB signaling and thus may contribute to inhibition of excessive proliferation of hematopoietic cells.
  Evidence (PMID 11359934; Homo sapiens): The nuclear factor-kappaB (NF-kappaB) family of transcription factors has been shown to regulate proliferation in several cell types.

NfKb-p65/p50 (complex) up-regulates Inflammation (phenotype) (indirect).
  Evidence (PMID 25309941): Following GSK3β activation, NF-κB is translocated from the cytoplasm to the nucleus and binds transcriptional sites with CBP leading to an increase in the transcription of pro-inflammatory cytokines (IL-1β, TNF-α, and IL-6).
  Evidence (PMID 24168260; Homo sapiens): NF-κB, which can be activated by mitogen-activated protein kinases (MAPKs) (12), is responsible for the transcription of inflammatory factors and profibrotic cytokines, which promote an inflammatory response and fibrosis
  Evidence (PMID 20457564; Homo sapiens): The nuclear factor NF-kappaB pathway has long been considered a prototypical proinflammatory signaling pathway, largely based on the role of NF-kappaB in the expression of proinflammatory genes including cytokines, chemokines, and adhesion molecules.

NfKb-p65/p50 (complex) up-regulates JUN by binding.
  Evidence (PMID 18174238; Homo sapiens): Chromatin immunoprecipitation (chip) analysis confirmed the serum-induced recruitment of jund to the promoter in vivo and showed that the presence of jund was dependent on the presence of p65 and p50, indicating a protein-protein-dependent mechanism of jund recruitment

NfKb-p65/p50 (complex) down-regulates Apoptosis (phenotype) (indirect).
  Evidence (PMID 22021368; Homo sapiens): Once genetic mutation of AML1 occurs in hematopoietic cells, aberrant activation of NF-κB signaling exerts antiapoptotic and proliferation-promoting effects via activation of BCL-XL or JUNB.

NfKb-p65/p50 (complex) increases the expression of TNF by transcriptional regulation (indirect).
  Evidence (PMID 20219869; Homo sapiens, skeletal muscle): Once in the nucleus, NF-kB can induce the transcription of iNOS, TNF-alpha, and IL-1, which may then promote further NF-kB activation, as well as elevate the expression of other inflammatory mediators such as CCL2 and IL-6.

MAP2K7 (Dual specificity mitogen-activated protein kinase kinase 7) down-regulates the activity of FADD by phosphorylation at Ser194 (QNRSGAMsPMSWNSD).
  Evidence (PMID 15001534; Homo sapiens): The results clearly show that fadd phosphorylation at ser194 affects functions both upstream and downstream of the mekk1/mkk7/jnk1 pathway and is closely associated with chemosensitivity in prostate cancer cells

MAP2K7 up-regulates MAPK8 by phosphorylation at Tyr185 (TSFMMTPyVVTRYYR), Thr183 (AGTSFMMtPYVVTRY).
  Evidence (PMID 9312068; Homo sapiens): Jnk is activated by jnk-activating kinase 1 (jnkk1), a dual specificity protein kinase that phosphorylates jnk on threonine 183 and tyrosine 185 residues.
  Evidence (PMID 11062067; Homo sapiens): Jnk full activation requires the phosphorylation of a threonine and a tyrosine residue in a thr-pro-tyr motif, which can be catalysed by the protein kinases mitogen-activated protein kinase kinase (mkk)4 and mkk7. Mkk7 shows a striking preference for the threonine residue (thr-183).

TNF (Tumor necrosis factor) up-regulates the activity of TNFRSF1A by binding.
  Evidence (PMID 17151142; Homo sapiens): TNF-α has two distinct plasma membrane receptors known as p55 and p75. These data indicate that myogenic activation of p38 requires TNF-alpha receptor-mediated signaling
  Evidence (PMID 14732063; Homo sapiens): Tumour necrosis factor (TNF) exerts two main effects: a beneficial one as an anti-infection, anti-tumour cytokine, and a detrimental one in the systemic inflammatory response syndrome (SIRS). Two receptors (TNF-R) mediate these effects. two distinct types of TNF-Rs have been identified and molecularly cloned: TNF-R55 (also referred to as TNFR1, p55 or CD120a) and TNF-R75 (also called TNFR2, p75 or CD120b)
  Evidence (PMID 21133840; Homo sapiens): TNF alpha and IFN gamma exhibit a cross-talk at the level of TNFR1 to induce activation of macrophages
  Evidence (PMID 23070005; Homo sapiens): For TNFR1, the cytokine TNFα binds to the receptor and triggers its trimerization, which leads to the assembly of the receptor complex and initiation of signaling.
  Evidence (PMID 10634209; Homo sapiens): TNF-induced apoptosis is mediated primarily through the activation of type I receptors
  Evidence (PMID 11502070; Homo sapiens): Binding of tnf to the extracellular domain of tnfrsf1a leads to homotrimerization.

TNF up-regulates the activity of MAPK14 (indirect).
  Evidence (PMID 16813528; Homo sapiens): These observations suggest that tnf-alpha activates p38 map kinase during the inflammatory response at the injured growth plate, and tnf-alpha-p38 signaling seems to be required for marrow mesenchymal cell proliferation and migration at the growth plate injury site and in cell culture.

TNF up-regulates the activity of NfKb-p65/p50 (complex) (indirect).
  Evidence (PMID 8530143; Homo sapiens): Data from our laboratory demonstrate that the TNF signal transduction pathway-mediating NF-kappa B activation involves two phospholipases, a phosphatidylcholine-specific phospholipase C (PC-PLC) and an endosomal acidic sphingomyelinase (aSMase). The aSMase activation by TNF is secondary to the generation of 1,2-diacylglycerol (DAG) produced by a TNF-responsive PC-PLC. SMase and its product ceramide induce degradation of the NF-kappa B inhibitor I kappa B as well as NF-kappa B activation.

TNF up-regulates Inflammation (phenotype) (indirect).
  Evidence (PMID 18231581; Homo sapiens): Induction and over-production of proinflammatory cytokines and chemokines, such as IL-6, IL-8, TNF-a and INF-c, were considered to be main mediators in the pathogenesis of SARS

TNF up-regulates the activity of Inflammation (phenotype) (indirect).
  Evidence (PMID 23685857; Homo sapiens): Tumor necrosis factor α (TNF-α, also known as cachectin) is a strong pro-inflammatory cytokine which plays an important role in the immune system during inflammation, cell proliferation, differentiation and apoptosis

JUN (Transcription factor Jun) up-regulates Proliferation (phenotype) (indirect).
  Evidence (PMID 9878062; Homo sapiens): Functional data suggest that c-Jun is not merely a target for activation by many of the extracellular stimuli, but that it plays a role in mediating the cellular response. In the case of growth control, three lines of evidence suggest that the transcription factor AP-1, which is composed of Fos–Jun and Jun–Jun dimers, mediates cell proliferation in response to external growth signals in the form of peptide growth factors.

JUN down-regulates Apoptosis (phenotype) (indirect).
  Evidence (PMID 12553907; Mus musculus): In contrast, c-Jun is required for the survival of liver tumor cells. Reduced tumor formation strictly correlated with high apoptotic indices in c-Jun-deficient tumors, suggesting that increased apoptosis in c-Jun-deficient liver tumors is the primary cause for impaired tumorigenesis.

PARP1 (Poly [ADP-ribose] polymerase 1) down-regulates Apoptosis (phenotype) (indirect).
  Evidence (PMID 11907276; Mus musculus): Caspase-3 cleaves parp-1. During cd95-mediated apoptosis proteolytic inactivation of parp-1 by caspases prevents atp depletion and thereby ensures the execution of the apoptotic process

MAP2K4 (Dual specificity mitogen-activated protein kinase kinase 4) up-regulates the activity of MAPK14 by phosphorylation at Thr180 (RHTDDEMtGYVATRW).
  Evidence (PMID 7839144; Homo sapiens): Two human MAP kinase kinases (MKK3 and MKK4) were cloned that phosphorylate and activate p38 MAP kinase.
  Evidence (PMID 7535770; Homo sapiens): Recently, two MAP kinase kinases (MKK3 and MKK4) that activate p38 MAP kinase have been identified. The mechanism of p38 activation is mediated by dual phosphorylation on Thr-180 and Tyr-182

MAP2K4 up-regulates the activity of MAP2K4 by phosphorylation at Thr261 (LVDSIAKtRDAGCRP), Ser257 (ISGQLVDsIAKTRDA).
  Evidence (PMID 9162092; in vitro): Ser221 and, to a lesser extent, Thr225 in MKK4 as necessary sites for basal and MEKK-induced autophosphorylation and activation of MKK4.

MAP2K4 up-regulates the activity of JUN by phosphorylation.
  Evidence (PMID 10527909; Homo sapiens): SEK1 phosphorylates and activates both p38 and c-Jun NH(2)-terminal kinase (JNK), whereas MKK3 and MKK6 selectively phosphorylate and activate p38.

MAP2K4 up-regulates the activity of MAPK8 by phosphorylation at Tyr185 (TSFMMTPyVVTRYYR), Thr183 (AGTSFMMtPYVVTRY).
  Evidence (PMID 11062067; in vitro): Stress-activated protein kinase 1 (SAPK1), also called c-Jun N-terminal kinase (JNK), becomes activated in vivo in response to pro-inflammatory cytokines or cellular stresses. Its full activation requires the phosphorylation of a threonine and a tyrosine residue in a Thr-Pro-Tyr motif, which can be catalysed by the protein kinases mitogen-activated protein kinase kinase (MKK)4 and MKK7. Here we report that MKK4 shows a striking preference for the tyrosine residue (Tyr-185), and MKK7 a striking preference for the threonine residue (Thr-183) in three SAPK1/JNK1 isoforms tested (JNK1 alpha 1, JNK2 alpha 2 and JNK3 alpha 1).
  Evidence (PMID 9724739; Homo sapiens, HEK-293 cell): MKK4/7, in turn, phosphorylates JNK on residues 183 and 185 (17 –20). Activated JNK phosphorylates its substrates, c-Jun, ATF2, ELK1, and p53

MAP2K3 (Dual specificity mitogen-activated protein kinase kinase 3) up-regulates the activity of MAPK14 by phosphorylation at Tyr182 (TDDEMTGyVATRWYR), Thr180 (RHTDDEMtGYVATRW).
  Evidence (PMID 8622669; Homo sapiens): Mkk3 is a protein kinase that phosphorylates and activates p38 map kinase but does not phosphorylate the related jnk or erk map kinases.
  Evidence (PMID 7839144; Chlorocebus aethiops): Two human MAP kinase kinases (MKK3 and MKK4) were cloned that phosphorylate and activate p38 MAP kinase.
  Evidence (PMID 8622669; Homo sapiens): Mkk3 is a protein kinase that phosphorylates and activates p38 map kinase but does not phosphorylate the related jnk or erk map kinases. MKK3 is therefore a specific activator of p38 MAP kinase that is independent of the JNK and ERK signaling pathways.
  Evidence (PMID 7535770; Homo sapiens, neutrophil, macrophage, monocyte): Recently, two map kinase kinases (mkk3 and mkk4) that activate p38 map kinase have been identified. the mechanism of p38 activation is mediated by dual phosphorylation on thr-180 and tyr-182.

BID (BH3-interacting domain death agonist) up-regulates BAX by binding.
  Evidence (PMID 10629050; Homo sapiens): Bid, a bh3-domain-only protein which interacts with bax, was able to trigger a conformational change in bax.
  Evidence (PMID 12242151; Homo sapiens): We find short peptides representing the alpha-helical bh3 domains of bid or bim are capable of inducing oligomerization of bak and bax to release cytochrome cthe first alfa helix of bax plays a necessary role in its ligand-induced activation by the bh3-only proteins bid and puma
  Evidence (PMID 17289999; Homo sapiens): We find short peptides representing the alpha-helical bh3 domains of bid or bim are capable of inducing oligomerization of bak and bax to release cytochrome cthe first alfa helix of bax plays a necessary role in its ligand-induced activation by the bh3-only proteins bid and puma
  Evidence (PMID 15574335; Homo sapiens): We find short peptides representing the alpha-helical bh3 domains of bid or bim are capable of inducing oligomerization of bak and bax to release cytochrome cthe first alfa helix of bax plays a necessary role in its ligand-induced activation by the bh3-only proteins bid and puma

IKK-complex (complex: IKBKB, CHUK, IKBKG) down-regulates NFKBIA by phosphorylation at Ser32 (LLDDRHDsGLDSMKD), Ser36 (RHDSGLDsMKDEEYE).
  Evidence (PMID 9346241; Homo sapiens): We described the purification of a 900 kda protein kinase complex, the ikb kinase (ikk), that phosphorylates ikbalfa and ikbbeta at the sites that mediate their ubiquitination and degradation
  Evidence (PMID 21232017; Homo sapiens): Tak1 become activated and then phosphorilates and activates ikk2 which in turn now phosphorylates ikba, marking it for k48-ubiquitination and proteasomal degradation

IKK-complex (complex) destabilizes NFKBIA by phosphorylation at Ser36 (RHDSGLDsMKDEEYE).
  Evidence (PMID 9346241; Homo sapiens, HeLa cell): We described the purification of a 900 kda protein kinase complex, the ikb kinase (ikk), that phosphorylates ikbalfa and ikbbeta at the sites that mediate their ubiquitination and degradation

IKK-complex (complex) up-regulates NfKb-p65/p50 (complex) by phosphorylation.
  Evidence (PMID 15489227; Homo sapiens): Chromatographic fractionation of cell extracts allowed the identification of two distinct enzymatic activities phosphorylating ser-536. Peak 1 represents an unknown kinase, whereas peak 2 contained ikkalpha, ikkbeta, ikkepsilon, and tbk1. collectively, our results provide evidence for at least five kinases that converge on ser-536 of p65 and a novel function for this phosphorylation site in the recruitment of components of the basal transcriptional machinery to the interleukin-8 promoter.
  Evidence (PMID 19609947; Homo sapiens, HEK-293 cell): Our data suggest that the stimulation of nfkb by akt is dependent on the phosphorylation of p65 at s534, mediated by ikk (ikb kinase) alfa and beta.

IKK-complex (complex) down-regulates IKK-complex (complex) by phosphorylation.
  Evidence (PMID 10195894; Homo sapiens): Once activated, ikkbeta autophosphorylated at a carboxyl-terminal serine cluster. Such phosphorylation decreased ikk activity and may prevent prolonged activation of the inflammatory response

MAPK8 (Mitogen-activated protein kinase 8) up-regulates the activity of JUN by phosphorylation at Ser73 (VGLLKLAsPELERLI), Ser63 (KNSDLLTsPDVGLLK).
  Evidence (PMID 8137421; Chlorocebus aethiops, COS-7 cell): JNK1 binds to the c-Jun transactivation domain and phosphorylates it on Ser-63 and Ser-73. The effect on AP-1 transcriptional activity results, in part, from enhanced phosphorylation of the c-Jun NH2-terminal activation domain.
  Evidence (PMID 8137421; Chlorocebus aethiops, COS cell): The jnk-mediated phosphorylation of both ser63 and ser73 within the transactivation domain of c-jun potentiates its transcriptional activity.

MAPK8 up-regulates the activity of BID by phosphorylation at Thr59 (EGYDELQtDGNRSSH).
  Evidence (PMID 25077544; Homo sapiens): (b) Phosphorylation of Bid at Thr59 by JNK1 and JNK2 (in vitro kinase assay).

MAPK8 up-regulates BAX (indirect).
  Evidence (PMID 15071501; Homo sapiens; JNK-mediated phosphorylation of 14-3-3 at Ser184 reduces its affinity for Bax.): We demonstrate that jnk-mediated phosphorylation of 14-3-3 induces the release of bax from 14-3-3 and triggers its translocation to the mitochondria here we demonstrate that activated jnk promotes bax translocation to mitochondria through phosphorylation of 14-3-3, a cytoplasmic anchor of bax. Phosphorylation of 14-3-3 led to dissociation of bax from this protein.

BAX (Apoptosis regulator BAX) up-regulates Apoptosis (phenotype) (indirect).
  Evidence (PMID 23567751; Homo sapiens): The mitochondrial pathway of apoptosis proceeds when the outer mitochondrial membrane (OMM) is compromised by the pro-apoptotic BCL-2 family members, BAK and BAX. Once activated, BAK and BAX form proteolipid pores in the OMM leading to mitochondrial outer membrane permeabilization (MOMP), and the release of inner membrane space proteins, such as cytochrome c, which promotes caspase activation.

BAX up-regulates the activity of BAX by binding.
  Evidence (PMID 10629050; Homo sapiens; Following Bid-induced conformational change): Following bid-induced conformational change, bax oligomerizes and inserts tightly within the outer mitochondrial membrane. The integration of bax in the outer mitochondrial membrane is followed by cytochrome crelease

Genes: BAG4, BAX, BID, CASP3, CASP8, CHUK, FADD, IKBKB, IKBKG, JUN, MAP2K3, MAP2K4, MAP2K7, MAP3K1, MAP3K5, MAPK14, MAPK8, NFKB1, NFKBIA, PARP1, RELA, RIPK1, TNF, TNFRSF1A, TRADD, TRAF2